MNXR122064: RXN-7859.c

Reaction: CO2 + Cannabichromene = H(+) + cannabichromenate
Mass and charge balanced.
Compounds:
- CO2 (MNXM13; chebi:16526), CO2, charge 0, SMILES O=C=O
- Cannabichromene (MNXM16518; chebi:3357), C21H30O2, charge 0, SMILES CCCCCC1=CC2=C(C=CC(C)(CCC=C(C)C)O2)C(O)=C1
- H(+) (MNXM1; mnx:PROTON), H, charge 1, SMILES [H+]
- cannabichromenate (MNXM8365; chebi:167554), C22H29O4, charge -1, SMILES CCCCCC1=CC2=C(C=CC(C)(CCC=C(C)C)O2)C(O)=C1C(=O)[O-]

The same reaction in each source database:
- MetaCyc RXN-7859: H+ + cannabichromenate => cannabichromene + CO2
- ModelSEED rxn24484 (RXN-7859.c): H+ + 5-hydroxy-2-methyl-2-(4-methylpent-3-enyl)-7-pentyl-chromene-6-carboxylic acid = CO2 + Cannabichromene
